MNXR120565: reaction in the MetaNetX namespace

Reaction: beta-D-glucose 1-phosphate (MNXM1106066) + 4-phospho-L-aspartic acid residue (MNXM164488) = L-aspartic acid residue (MNXM12780) + glucose-1,6-bisphosphate (MNXM162819) + 2 H(+) (MNXM1)
Mass and charge balanced.

The same reaction in each source database:
- MetaCyc RXN-16995: a phosphorylated beta-phosphoglucomutase + beta-D-glucopyranose 1-phosphate <=> glucose-1,6-bisphosphate + a beta-phosphoglucomutase + H+
